Regulator: levomilnacipran
Type: chemical
Organism: Homo sapiens
Identifier: CHEBI:136040

Targets:
- levomilnacipran (chemical) down-regulates the activity of SLC6A2 by chemical inhibition. PMID 18468895
- levomilnacipran (chemical) down-regulates the activity of SLC6A3 by chemical inhibition. PMID 18468895
- levomilnacipran (chemical) down-regulates the activity of SLC6A4 by chemical inhibition. PMID 18468895